Digitogenin
KEGG compound C08896

[Properties]
Formula: C27H44O5
Exact mass: 448.3189
Mol weight: 448.63

[Classification]
Compounds with biological roles > Steroids > 27-Carbon atoms > Spirostan derivatives
Lipids > ST  Sterol lipids > ST01 Sterols > ST0108 Spirostanols and derivatives
Phytochemical compounds > Terpenoids > Steroids > Spirostan

[Cross-references]
CAS: 511-34-2
PubChem: 11089
LIPIDMAPS: LMST01080004
KNApSAcK: C00003573
NIKKAJI: J6.267G
